Mecamylamine
Periplaneta americana, Comparative Toxicogenomics Database, MeSH D008464

Effects on cell and tissue processes:
- Mecamylamine results in increased negative regulation of acetylcholine-gated cation channel activity, in Ganglia, Invertebrate, Neurons, Cells, Cultured (PMID 27514662)
- Mecamylamine inhibits the reaction [clothianidin results in increased nicotinic acid receptor activity], in Abdomen, Ganglia, Invertebrate, Neurons (PMID 23632304)
